Reaction: H2O + Pterin <-> NH3 + 2,4-Dihydroxypteridine (SABIO-RK)
Pathways: Nitrogen metabolism
KEGG Reaction: R02815
MetaNetX Reaction: MNXR139142
Rhea Reaction: 11905

Agrobacterium tumefaciens: pterin deaminase (EC 3.5.4.11).
  Pterin + H2O => 2,4-Dihydroxypteridine + NH3; recombinant; pH 7.7; kcat 131 ± 4 s^-1, Km(Pterin) 3.9e-05 ± 4e-06 M, kcat/Km(Pterin) 3.3e+06 M^-1 s^-1